SynGO synapse annotation of Unc13c
GO-CAM causal activity model. Organism: Mus musculus.
Rationale: Localization of Munc13 isoforms at the calyx of Held synapse. 25/4/2017 Pim - Fig.1 shows localization of native protein with subtype-specific antibodies. Strong colocalization with the presynaptic marker VGlut1 together with a lack of staining of the postsynaptic MNTB cell body strongly support a presynaptic localization. - Fig.2/3 shows localization of genetically encoded EGFP attached to native mouse Munc13 paralogs. Strong colocalization with the presynaptic markers VGlut1 and Bassoon together with a lack of staining of the postsynaptic MNTB cell body strongly support a presynaptic localization.. Experimental description: Generation of Munc13-2 KO and Munc13-3 KO and Munc13-2-3 double KO (DKO) mice have been described previously (Augustin et al., 2001; Varoqueaux et al., 2002). Munc13-XFP mice have been described previously (Kalla et al., 2006; Cooper et al., 2012) 25/4/2017 Pim - Fig.2 and Fig.3 show localization of genetically encoded EGFP attached to native mouse Munc13 paralogs - Annotation to mouse protein is correct.

Annotated activities:
1. activity of Unc13c [confocal microscopy, immunodetection assay: PMID 23658173]
   occurs in: presynapse (part of calyx of Held) [PMID 23658173]

Gene products: Unc13c